superpathway of L-lysine, L-threonine and L-methionine biosynthesis II

Organism: Arabidopsis thaliana
Source: AraCyc PMN 17

Identifier: PWY-724
Pathway class: Proteinogenic Amino Acid Biosynthesis
Sub-pathways: L-lysine biosynthesis VI; L-homoserine biosynthesis; L-methionine biosynthesis II; L-threonine biosynthesis

Reaction steps:
[L-homoserine biosynthesis]
1. L-aspartate + ATP => L-aspartyl-4-phosphate + ADP (EC 2.7.2.4; ASPARTATEKIN-RXN)
   enzyme: aspartate kinase, encoded by AK-HSDH1 (AT1G31230); activated by L-valine, L-alanine, L-serine, L-isoleucine, L-cysteine; inhibited by L-leucine; evidence: PMID 16216875. Note: The Arabidopsis gene AK-HSDH1 was overexpressed in E. coli, purified to homogeneity, and characterized [PMID 16216875]. The enzyme was shown to be bifunctional and to have both aspartate kinase and homoserine dehydrogenase activities [PMID 16216875].
   enzyme: aspartate kinase, encoded by AT5G13280, AT5G14060
   enzyme: aspartate kinase, encoded by AK-HSDH2 (AT4G19710); activated by L-leucine, L-isoleucine, L-valine, L-cysteine, L-alanine, L-serine; evidence: PMID 16216875. Note: The Arabidopsis gene AK-HSDH2 was overexpressed in E. coli, purified to homogeneity, and characterized [PMID 16216875]. The enzyme was shown to be bifunctional and to have both aspartate kinase and homoserine dehydrogenase activities [PMID 16216875].
   enzyme: aspartate kinase, encoded by AT3G02020; evidence: PMID 12602885. Note: Aspartate kinase (AK) is a key enzyme in the biosynthsis of aspartate family amino acids such as lysine, threonine, isoleucine, and methionine. In plants, two types of AK are known: one is sensitive to feedback inhibition by threonine and carries both AK and homoserine dehydrogenase (HSD) activities catalyzing the first and third step of threonine biosynthesis. The other one is monofunctional, sensitive to lysine and synergistically S-adenosylmethionine, and has only AK activity. In Arabidopsis, there are two bifunctional AK/HSD genes and three reported monofunctional AK genes.
2. L-aspartyl-4-phosphate + NADPH + H+ <=> L-aspartate 4-semialdehyde + phosphate + NADP+ (EC 1.2.1.11; ASPARTATE-SEMIALDEHYDE-DEHYDROGENASE-RXN)
   enzyme: aspartate semialdehyde dehydrogenase, encoded by AT1G14810.1
3. L-aspartate 4-semialdehyde + NAD(P)H + H+ => L-homoserine + NAD(P)+ (EC 1.1.1.3; HOMOSERDEHYDROG-RXN)
   enzyme: homoserine dehydrogenase, encoded by AK-HSDH1 (AT1G31230); inhibited by L-cysteine; evidence: PMID 16216875. Note: The Arabidopsis gene AK-HSDH1 was overexpressed in E. coli, purified to homogeneity, and characterized [PMID 16216875]. The enzyme was shown to be bifunctional and to have both aspartate kinase and homoserine dehydrogenase activities [PMID 16216875].
   enzyme: homoserine dehydrogenase, encoded by AK-HSDH2 (AT4G19710); inhibited by L-cysteine; evidence: PMID 16216875. Note: The Arabidopsis gene AK-HSDH2 was overexpressed in E. coli, purified to homogeneity, and characterized [PMID 16216875]. The enzyme was shown to be bifunctional and to have both aspartate kinase and homoserine dehydrogenase activities [PMID 16216875].
   enzyme: putative homoserine dehydrogenase, encoded by AT5G21060; located in cytosol. Note: The annotations of this enzyme to the homoserine dehydrogenase reaction 1.1.1.3 and aspartate kinase reaction 2.7.2.4 were removed based on a low level of sequence similarity.
[L-methionine biosynthesis II]
4. L-homoserine + ATP => H+ + O-phospho-L-homoserine + ADP (EC 2.7.1.39; HOMOSERKIN-RXN)
   enzyme: homoserine kinase, encoded by HSK (AT2G17265); located in chloroplast; evidence: PMID 10562426. Note: The Arabidopsis homoserine kinase is most likely located in the chloroplast given that the protein has a plastid transit peptide. The protein is encoded by a single gene in the Arabidopsis genome.
   enzyme: homoserine kinase, encoded by AT4G35295
5. L-cysteine + O-phospho-L-homoserine => L-cystathionine + phosphate (EC 2.5.1.160; CYSPH-RXN)
   enzyme: plant cystathionine gamma-synthase, encoded by AT1G33320
   enzyme: cystathionine γ-synthase, encoded by AT3G01120
6. L-cystathionine => 2-aminoprop-2-enoate + L-homocysteine (EC 4.4.1.8; RXN-15131)
   no enzyme is linked to this step in the database
7. 2-aminoprop-2-enoate => 2-iminopropanoate (RXN-15124; spontaneous)
8. 2-iminopropanoate + H2O => pyruvate + ammonium (EC 3.5.99.10; RXN-15127; spontaneous)
   enzyme: 2-iminobutanoate/2-iminopropanoate deaminase, encoded by AT3G20390
9. 5-methyltetrahydropteroyl tri-L-glutamate + L-homocysteine => tetrahydropteroyl tri-L-glutamate + L-methionine (EC 2.1.1.14; HOMOCYSMET-RXN)
   enzyme: methionine synthase, encoded by AT3G03780; evidence: PMID 15024005. Note: Arabidopsis contains three isoforms of methionine synthase, one located in the chloroplast and involved in de novo methionine synthesis (AtMS3), and the other two in the cytosol which are involved in the SAM cycle (AtMS1 and AtMS2). The vitamin B12-independent methionine synthases AtMS1 and AtMS2 have a clear substrate preference with polyglutamate forms of 5-methyltetrahydrofolate as the methyl donor. The monoglutamate form is not efficiently accepted.
   enzyme: 5-methyltetrahydropteroyltriglutamate:homocysteine S-methyltransferase, encoded by AT5G17920; evidence: PMID 15024005. Note: Arabidopsis contains three isoforms of methionine synthase, one located in the chloroplast and involved in de novo methionine synthesis (AtMS3), and the other two in the cytosol which are involved in the SAM cycle (AtMS1 and AtMS2). The vitamin B12-independent methionine synthases AtMS1 and AtMS2 have a clear substrate preference with polyglutamate forms of 5-methyltetrahydrofolate as the methyl donor. The monoglutamate form is not efficiently accepted.
   follows step 6
[L-lysine biosynthesis VI]
10. pyruvate + L-aspartate 4-semialdehyde => (2S,4S)-4-hydroxy-2,3,4,5-tetrahydrodipicolinate + H2O + H+ (EC 4.3.3.7; DIHYDRODIPICSYN-RXN)
   enzyme: 4-hydroxy-tetrahydrodipicolinate synthase, encoded by AT5G52100
   enzyme: dihydrodipicolinate synthase, encoded by AT2G45440; evidence: PMID 11069709. Note: Plants that have a mutation in this gene generate lower levels of lysine and accumulate higher levels of its precursor aspartate [PMID 11069709].
   enzyme: dihydrodipicolinate synthase, encoded by AT3G60880; inhibited by L-lysine (allosteric); evidence: PMID 10758475. Note: There is evidence that this enzyme has activity when the apoprotein is expressed in E.coli [PMID 10758475]. It is sensitive to lysine inhibition, but the substitution of an arginine for an important tryptophan makes the enzyme insensitive to lysline-mediated inhibition [PMID 10758475].
   follows step 2
11. (2S,4S)-4-hydroxy-2,3,4,5-tetrahydrodipicolinate + NAD(P)H + H+ => (S)-2,3,4,5-tetrahydrodipicolinate + NAD(P)+ + H2O (EC 1.17.1.8; RXN-14014)
   enzyme: 4-hydroxy-tetrahydrodipicolinate reductase 1, chloroplastic, encoded by AT2G44040
   enzyme: 4-hydroxy-tetrahydrodipicolinate reductase, encoded by AT5G52100
   enzyme: 4-hydroxy-tetrahydrodipicolinate reductase 2, chloroplastic, encoded by AT3G59890
12. (S)-2,3,4,5-tetrahydrodipicolinate + L-glutamate + H2O + H+ <=> L,L-diaminopimelate + 2-oxoglutarate (EC 2.6.1.83; RXN-7737)
   enzyme: LL-diaminopimelate aminotransferase, encoded by AT2G13810
   enzyme: L,L-diaminopimelate aminotransferase, encoded by AT4G33680
13. L,L-diaminopimelate <=> meso-diaminopimelate (EC 5.1.1.7; DIAMINOPIMEPIM-RXN)
   enzyme: diaminopimelate epimerase, encoded by AT3G53580
14. meso-diaminopimelate + H+ => L-lysine + CO2 (EC 4.1.1.20; DIAMINOPIMDECARB-RXN)
   enzyme: diaminopimelate decarboxylase, encoded by AT3G14390, AT5G11880; evidence: PMID 15652176. Note: Diaminopimelate decarboxylase activity was detected from plants in the 60's. The gene(s) encoding the enzyme has only been recently identified. Arabidopsis contains two diaminopimelate decarboxylase genes, both were able to functionally complement the E. coli lysA mutant.
[L-threonine biosynthesis]
15. O-phospho-L-homoserine + H2O => phosphate + L-threonine (EC 4.2.3.1; THRESYN-RXN)
   enzyme: threonine synthase, encoded by AT1G72810
   enzyme: threonine synthase, encoded by MTO2 (AT4G29840); evidence: PMID 16319072, 9748328
   follows step 4

Genes (34): AK-HSDH I, AK-LYS1, CARAB-AK-LYS, AK-HSDH II, AK3, AT1G14810, AT5G21060, HSK, AT4G35295, AT1G33320, MTO1, AT3G20390, MS2, ATMS1, CRR1, DHDPS2, DHDPS1, AT2G44040, AT3G59890, ALD1, AGD2, AT3G53580, AT3G14390, AT5G11880, AT1G72810, MTO2, MS3, HMT-1, HMT2, HMT3, CORI3, CBL, AT4G23590, AT2G16520
